RHEA:85655: 2-methylacrylamide = methylacrylonitrile + H2O

Participants:
- 2-methylacrylamide [methacrylamide]: CHEBI:51759; formula C4H7NO, charge 0; SMILES C=C(C)C(N)=O
- methylacrylonitrile: CHEBI:229308; formula C4H5N, charge 0; SMILES C=C(C)C#N
- H2O [water]: CHEBI:15377; formula H2O, charge 0; SMILES O
Reaction SMILES (left to right): C=C(C)C(N)=O>>C=C(C)C#N.[H]O[H]
Status: approved, chemically balanced.
Gene Ontology function: GO:0018822 nitrile hydratase activity
Comment: Published in: Asano Y., Fujishiro K., Tani Y., Yamada H. (1992) Aliphatic Nitrile Hydratase from Arthrobacter sp. J-1 Purification and Characterization. Agric. Biol. Chem. 46: 1165-1174. DOI:10.1271/bbb1961.46.1165
Specific form of: an aliphatic primary amide = an aliphatic nitrile + H2O (RHEA:12673)

Enzymes curated in Swiss-Prot (2 proteins, 2 organisms):
- Pseudonocardia thermophila: Cobalt-containing nitrile hydratase subunit alpha (Q7SID2; physiological direction right-to-left; experimental; PMID:14717710)
- Rhodococcus erythropolis (Arthrobacter picolinophilus): nthA, Iron-containing nitrile hydratase subunit alpha (P13448; physiological direction right-to-left; experimental; PMID:16636455, PMID:20221653)

Literature: PMID:2013281, PMID:14717710
